Photosynthesis system I in an organism that the file does not name
Subsystem of OptFlux repository model iAK692, a genome-scale metabolic model of an organism that the file does not name. It holds 9 reactions and 34 genes.

reaction | equation | compartment | EC | gene rule | PMID
SP0647 | reduced ferredoxin [cytosol] + oxidized plastocyanin [cytosol] → oxidized ferredoxin [cytosol] + reduced plastocyanin [cytosol] + H+ [extra_organism] | several | - | SPLC1_S060840 and SPLC1_S060830 | - Closed in the default model.
SP0648 | ubiquinone-8 + oxidized ferredoxin + reduced plastocyanin → reduced ferredoxin + oxidized plastocyanin | cytosol | - | SPLC1_S102790 or SPLC1_S550230 or SPLC1_S532560 or SPLC1_S531530 or SPLC1_S260600 or SPLC1_S531540 or SPLC1_S630030 or SPLC1_S260530 or SPLC1_S260590 or SPLC1_S200280 or SPLC1_S380320 | - Closed in the default model.
SP0649 | plastoquinol-1 + 2 oxidized plastocyanin → plastoquinone-9 + 2 reduced plastocyanin | cytosol | - | (SPLC1_S541110 and SPLC1_S380310 and SPLC1_S541100) and SPLC1_S370530 and (SPLC1_S033260 or SPLC1_S033270 or SPLC1_S033250 or SPLC1_S033250 or SPLC1_S033230 or SPLC1_S033220 or SPLC1_S033210 or SPLC1_S411020 or SPLC1_S082520 or SPLC1_S082530 or SPLC1_S082540 or SPLC1_S230690 or SPLC1_S170060 or SPLC1_S630130) | - Closed in the default model.
SP0650 | 2 reduced ferredoxin + NADP+ → 2 oxidized ferredoxin + NADPH | cytosol | 1.18.1.2 | SPLC1_S050100 | - Closed in the default model.
SP0651 | 3 reduced ferredoxin + NADP+ → 2 oxidized ferredoxin + NADPH | cytosol | 1.18.1.2 | SPLC1_S271300 | - Closed in the default model.
SP0652 | 4 reduced ferredoxin + NADP+ → 2 oxidized ferredoxin + NADPH | cytosol | 1.18.1.2 | SPLC1_S270940 | - Closed in the default model.
SP0653 | 5 reduced ferredoxin + NADP+ → 2 oxidized ferredoxin + NADPH | cytosol | 1.18.1.2 | SPLC1_S300010 | - Closed in the default model.
SP0654 | 6 reduced ferredoxin + NADP+ → 2 oxidized ferredoxin + NADPH | cytosol | 1.18.1.2 | SPLC1_S300010 | - Closed in the default model.
SP0655 | 7 reduced ferredoxin + NADP+ → 2 oxidized ferredoxin + NADPH | cytosol | 1.18.1.2 | SPLC1_S300010 | - Closed in the default model.

Genes: SPLC1_S060840, SPLC1_S060830, SPLC1_S102790, SPLC1_S550230, SPLC1_S532560, SPLC1_S531530, SPLC1_S260600, SPLC1_S531540, SPLC1_S630030, SPLC1_S260530, SPLC1_S260590, SPLC1_S200280, SPLC1_S380320, SPLC1_S541110, SPLC1_S380310, SPLC1_S541100, SPLC1_S370530, SPLC1_S033260, SPLC1_S033270, SPLC1_S033250, SPLC1_S033230, SPLC1_S033220, SPLC1_S033210, SPLC1_S411020, SPLC1_S082520, SPLC1_S082530, SPLC1_S082540, SPLC1_S230690, SPLC1_S170060, SPLC1_S630130, SPLC1_S050100, SPLC1_S271300, SPLC1_S270940, SPLC1_S300010